1-Methyl-4-phenylpyridinium (part 7 of 10)
Homo sapiens, Comparative Toxicogenomics Database, MeSH D015655

- Propranolol promotes the reaction [1-Methyl-4-phenylpyridinium results in increased cell death], in Nervous System, Cell Line, Tumor (PMID 20345925)
- Quinidine promotes the reaction [1-Methyl-4-phenylpyridinium results in increased cell death], in Nervous System, Cell Line, Tumor (PMID 20345925)
- RELA protein affects the reaction [1-Methyl-4-phenylpyridinium results in increased cell death], in Cell Line, Tumor (PMID 25232110)
- Riluzole inhibits the reaction [1-Methyl-4-phenylpyridinium results in increased cell death], in Neurons, Cell Line, Tumor (PMID 11080177)
- SEW2871 inhibits the reaction [1-Methyl-4-phenylpyridinium results in increased cell death], in Dopaminergic Neurons, Cell Line, Tumor (PMID 24399507)
- SNCA protein affects the reaction [1-Methyl-4-phenylpyridinium results in increased cell death], in Neurons, Cell Line, Tumor (PMID 19032594)
- SNCA protein affects the reaction [1-Methyl-4-phenylpyridinium results in increased cell death], in Mesencephalon, Cell Line, Transformed (PMID 19032594)
- SNCA protein promotes the reaction [1-Methyl-4-phenylpyridinium results in increased cell death], in Neurons, Cell Line, Tumor (PMID 17712623)
- sphingosine 1-phosphate inhibits the reaction [1-Methyl-4-phenylpyridinium results in increased cell death], in Dopaminergic Neurons, Cell Line, Tumor (PMID 24399507)
- TGFB1 protein inhibits the reaction [1-Methyl-4-phenylpyridinium results in increased cell death], in Mesencephalon, Dopaminergic Neurons, Cells, Cultured (PMID 7882977)
- Timolol promotes the reaction [1-Methyl-4-phenylpyridinium results in increased cell death], in Nervous System, Cell Line, Tumor (PMID 20345925)
- trichostatin A inhibits the reaction [1-Methyl-4-phenylpyridinium results in increased cell death], in Cell Line, Tumor (PMID 25232110)
- UCP2 protein affects the reaction [LEP protein inhibits the reaction [1-Methyl-4-phenylpyridinium results in increased cell death]], in Neurons, Cell Line, Tumor (PMID 19763737)
- 1-Methyl-4-phenylpyridinium results in decreased cell growth, in Neurons, Cell Line, Tumor (PMID 26141122, 28484287, 28851138)
- KLF4 protein affects the reaction [1-Methyl-4-phenylpyridinium results in decreased cell growth], in Neurons, Cell Line, Tumor (PMID 29611404)
- KLF4 protein affects the reaction [MIR212 mRNA inhibits the reaction [1-Methyl-4-phenylpyridinium results in decreased cell growth]], in Neurons, Cell Line, Tumor (PMID 29611404)
- MIR135B mRNA inhibits the reaction [1-Methyl-4-phenylpyridinium results in decreased cell growth], in Neurons, Cell Line, Tumor (PMID 28484287)
- MIR212 mRNA inhibits the reaction [1-Methyl-4-phenylpyridinium results in decreased cell growth], in Neurons, Cell Line, Tumor (PMID 29611404)
- PPARGC1A protein inhibits the reaction [1-Methyl-4-phenylpyridinium results in decreased cell growth], in Neurons, Cell Line, Tumor (PMID 26141122)
- rhodioloside inhibits the reaction [1-Methyl-4-phenylpyridinium results in decreased cell growth], in Neurons, Cell Line, Tumor (PMID 28851138)
- sirtinol inhibits the reaction [rhodioloside inhibits the reaction [1-Methyl-4-phenylpyridinium results in decreased cell growth]], in Neurons, Cell Line, Tumor (PMID 28851138)
- 1-Methyl-4-phenylpyridinium promotes the reaction [LRRK2 gene mutant form results in decreased cell population proliferation], in Dermis, Fibroblasts, Cells, Cultured (PMID 25017139)
- 1-Methyl-4-phenylpyridinium results in decreased cell population proliferation, in Brain, Neurons, Cell Line, Tumor (PMID 23441691)
- 1-Methyl-4-phenylpyridinium results in decreased cell population proliferation, in Neurons, Cell Line, Tumor (PMID 19763737, 21497157, 22278385)
- 1-Methyl-4-phenylpyridinium results in decreased cell population proliferation, in Dermis, Fibroblasts, Cells, Cultured (PMID 25017139)
- 1-Methyl-4-phenylpyridinium results in decreased cell population proliferation, in Cell Line, Tumor (PMID 25232110)
- 1-Methyl-4-phenylpyridinium results in decreased cell population proliferation, in Dopaminergic Neurons, Cell Line, Tumor (PMID 24148766)
- 1-Methyl-4-phenylpyridinium results in decreased cell population proliferation, in MCF-7 Cells (PMID 27037955)
- 1-Methyl-4-phenylpyridinium results in increased cell population proliferation, in Neurons, Cell Line, Tumor (PMID 9914521)
- 1-Methyl-4-phenylpyridinium results in increased cell population proliferation, in HeLa Cells (PMID 9914521)
- [1-Methyl-4-phenylpyridinium results in increased lactate dehydrogenase activity] which results in increased cell population proliferation, in Neurons, Cell Line, Tumor (PMID 9914521)
- [1-Methyl-4-phenylpyridinium results in increased lactate dehydrogenase activity] which results in increased cell population proliferation, in HeLa Cells (PMID 9914521)
- 2,3,5,4'-tetrahydroxystilbene 2-O-glucopyranoside inhibits the reaction [1-Methyl-4-phenylpyridinium results in decreased cell population proliferation], in Neurons, Cell Line, Tumor (PMID 21497157)
- astragaloside A inhibits the reaction [1-Methyl-4-phenylpyridinium results in decreased cell population proliferation], in Neurons, Cell Line, Tumor (PMID 22278385)
- BAX protein affects the reaction [1-Methyl-4-phenylpyridinium results in decreased cell population proliferation], in Neurons, Cell Line, Tumor (PMID 22278385)
- chikusetsusaponin V inhibits the reaction [1-Methyl-4-phenylpyridinium results in decreased cell population proliferation], in Neurons, Cell Line, Tumor (PMID 25073091)
- Decitabine promotes the reaction [1-Methyl-4-phenylpyridinium results in decreased cell population proliferation], in Brain, Neurons, Cell Line, Tumor (PMID 23441691)
- LEP protein inhibits the reaction [1-Methyl-4-phenylpyridinium results in decreased cell population proliferation], in Neurons, Cell Line, Tumor (PMID 19763737)
- Lycopene inhibits the reaction [1-Methyl-4-phenylpyridinium results in decreased cell population proliferation], in Neurons, Cell Line, Tumor (PMID 23709364)
- RELA protein affects the reaction [1-Methyl-4-phenylpyridinium results in decreased cell population proliferation], in Cell Line, Tumor (PMID 25232110)
- SNCA mutant form inhibits the reaction [1-Methyl-4-phenylpyridinium results in decreased cell population proliferation], in Dopaminergic Neurons, Cell Line, Tumor (PMID 24148766)
- 1-Methyl-4-phenylpyridinium results in decreased cellular iron ion homeostasis, in Neural Stem Cells, Cell Line, Tumor (PMID 25968939)
- [1-Methyl-4-phenylpyridinium results in decreased cellular iron ion homeostasis] which results in increased abundance of Iron, in Neural Stem Cells, Cell Line, Tumor (PMID 25968939)
- [ginkgetin binds to Iron] inhibits the reaction [1-Methyl-4-phenylpyridinium results in decreased cellular iron ion homeostasis], in Neural Stem Cells, Cell Line, Tumor (PMID 25968939)
- [ginkgetin binds to Iron] inhibits the reaction [[1-Methyl-4-phenylpyridinium results in decreased cellular iron ion homeostasis] which results in increased abundance of Iron], in Neural Stem Cells, Cell Line, Tumor (PMID 25968939)
- ginkgetin inhibits the reaction [1-Methyl-4-phenylpyridinium results in decreased cellular iron ion homeostasis], in Neural Stem Cells, Cell Line, Tumor (PMID 25968939)
- ginkgetin inhibits the reaction [[1-Methyl-4-phenylpyridinium results in decreased cellular iron ion homeostasis] which results in increased abundance of Iron], in Neural Stem Cells, Cell Line, Tumor (PMID 25968939)
- 1-Methyl-4-phenylpyridinium results in decreased cellular metabolic process, in Neurons, Cell Line, Tumor (PMID 29575151, 30302821, 31907031)
- 1-Methyl-4-phenylpyridinium results in decreased cellular metabolic process, in Mesencephalon, Dopaminergic Neurons, Cell Line, Transformed (PMID 36614176)
- 1-methylpropyl-2-imidazolyl disulfide inhibits the reaction [schisanhenol inhibits the reaction [1-Methyl-4-phenylpyridinium results in decreased cellular metabolic process]], in Neurons, Cell Line, Tumor (PMID 34732784)
- 2-(4-morpholinyl)-8-phenyl-4H-1-benzopyran-4-one promotes the reaction [1-Methyl-4-phenylpyridinium results in decreased cellular metabolic process], in Neurons, Cell Line, Tumor (PMID 37051183)
- 3-(2,4-dichloro-5-methoxyphenyl)-2-sulfanyl-4(3H)-quinazolinone affects the reaction [STUB1 protein affects the reaction [1-Methyl-4-phenylpyridinium results in decreased cellular metabolic process]], in Neurons, Cell Line, Tumor (PMID 33472166)
- 3-(2,4-dichloro-5-methoxyphenyl)-2-sulfanyl-4(3H)-quinazolinone inhibits the reaction [1-Methyl-4-phenylpyridinium results in decreased cellular metabolic process], in Neurons, Cell Line, Tumor (PMID 33472166)
- BACE1-AS affects the reaction [1-Methyl-4-phenylpyridinium results in decreased cellular metabolic process], in Neurons, Cell Line, Tumor (PMID 35481549)
- Berberine inhibits the reaction [1-Methyl-4-phenylpyridinium results in decreased cellular metabolic process], in Neurons, Cell Line, Tumor (PMID 34427876)
- CDIP1 protein inhibits the reaction [MIR214 inhibits the reaction [1-Methyl-4-phenylpyridinium results in decreased cellular metabolic process]], in Neurons, Cell Line, Tumor (PMID 35481549)
- DLGAP4 mRNA alternative form inhibits the reaction [1-Methyl-4-phenylpyridinium results in decreased cellular metabolic process], in Neurons, Cell Line, Tumor (PMID 37822284)
- DLGAP4 mRNA alternative form inhibits the reaction [1-Methyl-4-phenylpyridinium results in decreased cellular metabolic process], in Neurons, Cell Line, Transformed (PMID 37822284)
- EEF1A2 protein affects the reaction [1-Methyl-4-phenylpyridinium results in decreased cellular metabolic process], in Neurons, Cell Line, Tumor (PMID 35594436, 37051183)
- garcinol inhibits the reaction [1-Methyl-4-phenylpyridinium results in decreased cellular metabolic process], in Neurons, Cell Line, Tumor (PMID 36629037)
- genkwanin inhibits the reaction [1-Methyl-4-phenylpyridinium results in decreased cellular metabolic process], in Neurons, Cell Line, Tumor (PMID 34481870)
- geranylgeranylacetone inhibits the reaction [1-Methyl-4-phenylpyridinium results in decreased cellular metabolic process], in Neurons, Cell Line, Tumor (PMID 34732784)
- GSK3B protein inhibits the reaction [MIR15B mRNA inhibits the reaction [1-Methyl-4-phenylpyridinium results in decreased cellular metabolic process]], in Neurons, Cell Line, Tumor (PMID 30302821)
- GSK3B protein inhibits the reaction [SNHG1 mutant form inhibits the reaction [1-Methyl-4-phenylpyridinium results in decreased cellular metabolic process]], in Neurons, Cell Line, Tumor (PMID 30302821)
- HMGA2 protein affects the reaction [DLGAP4 mRNA alternative form inhibits the reaction [1-Methyl-4-phenylpyridinium results in decreased cellular metabolic process]], in Neurons, Cell Line, Tumor (PMID 37822284)
- HOTAIR affects the reaction [1-Methyl-4-phenylpyridinium results in decreased cellular metabolic process], in Neurons, Cell Line, Tumor (PMID 32968928)
- KDM7A-DT inhibits the reaction [1-Methyl-4-phenylpyridinium results in decreased cellular metabolic process], in Neurons, Cell Line, Tumor (PMID 34773593)
- KPNA4 protein inhibits the reaction [Berberine inhibits the reaction [1-Methyl-4-phenylpyridinium results in decreased cellular metabolic process]], in Neurons, Cell Line, Tumor (PMID 34427876)
- KPNA4 protein inhibits the reaction [MIR671 mRNA inhibits the reaction [1-Methyl-4-phenylpyridinium results in decreased cellular metabolic process]], in Neurons, Cell Line, Tumor (PMID 36515797)
- LINC00943 inhibits the reaction [Berberine inhibits the reaction [1-Methyl-4-phenylpyridinium results in decreased cellular metabolic process]], in Neurons, Cell Line, Tumor (PMID 34427876)
- MIR132 affects the reaction [1-Methyl-4-phenylpyridinium results in decreased cellular metabolic process], in Neurons, Cell Line, Tumor (PMID 34773593)
- MIR134 inhibits the reaction [KDM7A-DT inhibits the reaction [1-Methyl-4-phenylpyridinium results in decreased cellular metabolic process]], in Neurons, Cell Line, Tumor (PMID 34773593)
- MIR142 affects the reaction [Berberine inhibits the reaction [1-Methyl-4-phenylpyridinium results in decreased cellular metabolic process]], in Neurons, Cell Line, Tumor (PMID 34427876)
- MIR15B mRNA inhibits the reaction [1-Methyl-4-phenylpyridinium results in decreased cellular metabolic process], in Neurons, Cell Line, Tumor (PMID 30302821)
- MIR214 affects the reaction [BACE1-AS affects the reaction [1-Methyl-4-phenylpyridinium results in decreased cellular metabolic process]], in Neurons, Cell Line, Tumor (PMID 35481549)
- MIR214 inhibits the reaction [1-Methyl-4-phenylpyridinium results in decreased cellular metabolic process], in Neurons, Cell Line, Tumor (PMID 35481549)
- MIR29A inhibits the reaction [1-Methyl-4-phenylpyridinium results in decreased cellular metabolic process], in Neurons, Cell Line, Tumor (PMID 36174668)
- MIR671 affects the reaction [UCA1 affects the reaction [1-Methyl-4-phenylpyridinium results in decreased cellular metabolic process]], in Neurons, Cell Line, Tumor (PMID 36515797)
- MIR671 mRNA inhibits the reaction [1-Methyl-4-phenylpyridinium results in decreased cellular metabolic process], in Neurons, Cell Line, Tumor (PMID 36515797)
- MIR6862-1 mRNA promotes the reaction [1-Methyl-4-phenylpyridinium results in decreased cellular metabolic process], in Neurons, Cell Line, Tumor (PMID 33414358)
- NEAT1 affects the reaction [1-Methyl-4-phenylpyridinium results in decreased cellular metabolic process], in Neurons, Cell Line, Tumor (PMID 34508910)
- NEAT1 mRNA affects the reaction [1-Methyl-4-phenylpyridinium results in decreased cellular metabolic process], in Neurons, Cell Line, Tumor (PMID 29575151)
- PIK3R3 protein affects the reaction [MIR132 affects the reaction [1-Methyl-4-phenylpyridinium results in decreased cellular metabolic process]], in Neurons, Cell Line, Tumor (PMID 34773593)
- PTEN protein promotes the reaction [1-Methyl-4-phenylpyridinium results in decreased cellular metabolic process], in Neurons, Cell Line, Tumor (PMID 31907031)
- schisanhenol inhibits the reaction [1-Methyl-4-phenylpyridinium results in decreased cellular metabolic process], in Neurons, Cell Line, Tumor (PMID 34732784)
- SNCA protein affects the reaction [NEAT1 mRNA affects the reaction [1-Methyl-4-phenylpyridinium results in decreased cellular metabolic process]], in Neurons, Cell Line, Tumor (PMID 29575151)
- SNHG12 inhibits the reaction [1-Methyl-4-phenylpyridinium results in decreased cellular metabolic process], in Neurons, Cell Line, Tumor (PMID 34783303)
- SNHG1 mutant form inhibits the reaction [1-Methyl-4-phenylpyridinium results in decreased cellular metabolic process], in Neurons, Cell Line, Tumor (PMID 30302821)
- SNHG1 protein inhibits the reaction [MIR15B mRNA inhibits the reaction [1-Methyl-4-phenylpyridinium results in decreased cellular metabolic process]], in Neurons, Cell Line, Tumor (PMID 30302821)
- SNHG1 protein promotes the reaction [1-Methyl-4-phenylpyridinium results in decreased cellular metabolic process], in Neurons, Cell Line, Tumor (PMID 31907031)
- SOS1-IT1 affects the reaction [1-Methyl-4-phenylpyridinium results in decreased cellular metabolic process], in Neurons, Cell Line, Tumor (PMID 35279586)
- SPHK1 protein affects the reaction [1-Methyl-4-phenylpyridinium results in decreased cellular metabolic process], in Neurons, Cell Line, Tumor (PMID 33414358)
- STUB1 protein affects the reaction [1-Methyl-4-phenylpyridinium results in decreased cellular metabolic process], in Neurons, Cell Line, Tumor (PMID 33472166)
- STUB1 protein inhibits the reaction [1-Methyl-4-phenylpyridinium results in decreased cellular metabolic process], in Neurons, Cell Line, Tumor (PMID 33472166)
- TLR4 protein inhibits the reaction [genkwanin inhibits the reaction [1-Methyl-4-phenylpyridinium results in decreased cellular metabolic process]], in Neurons, Cell Line, Tumor (PMID 34481870)
- [Tretinoin co-treated with 1-Methyl-4-phenylpyridinium] results in decreased cellular metabolic process, in Neurons, Cell Line, Tumor (PMID 35594436)
- UCA1 affects the reaction [1-Methyl-4-phenylpyridinium results in decreased cellular metabolic process], in Neurons, Cell Line, Tumor (PMID 36515797)
- Wortmannin promotes the reaction [1-Methyl-4-phenylpyridinium results in decreased cellular metabolic process], in Neurons, Cell Line, Tumor (PMID 37051183)
- 1-Methyl-4-phenylpyridinium results in decreased cellular respiration, in Dopaminergic Neurons, Cell Line, Tumor, Mitochondria (PMID 24148766)
- 1-Methyl-4-phenylpyridinium results in decreased cellular respiration, in Neurons, Cell Line, Tumor (PMID 36858342)
- Mazindol inhibits the reaction [1-Methyl-4-phenylpyridinium results in decreased cellular respiration], in Dopaminergic Neurons, Cell Line, Tumor, Mitochondria (PMID 24148766)
- 1-Methyl-4-phenylpyridinium results in increased cellular response to DNA damage stimulus, in Neurons, Cell Line, Tumor (PMID 33414358)
- MIR6862-1 mRNA promotes the reaction [1-Methyl-4-phenylpyridinium results in increased cellular response to DNA damage stimulus], in Neurons, Cell Line, Tumor (PMID 33414358)
- NDFIP1 protein inhibits the reaction [1-Methyl-4-phenylpyridinium results in increased chromosome condensation], in Dopaminergic Neurons, Cell Line (PMID 26300475)
- 1-Methyl-4-phenylpyridinium results in increased creatine biosynthetic process, in Dopaminergic Neurons, Cell Line, Transformed (PMID 24810058)
- 1-Methyl-4-phenylpyridinium results in increased cysteine-type endopeptidase activity, in Neurons, Cell Line, Tumor (PMID 34481870)
- genkwanin inhibits the reaction [1-Methyl-4-phenylpyridinium results in increased cysteine-type endopeptidase activity], in Neurons, Cell Line, Tumor (PMID 34481870)
- TLR4 protein inhibits the reaction [genkwanin inhibits the reaction [1-Methyl-4-phenylpyridinium results in increased cysteine-type endopeptidase activity]], in Neurons, Cell Line, Tumor (PMID 34481870)
- 1-Methyl-4-phenylpyridinium affects deoxyuridine metabolic process, in Dopaminergic Neurons, Cell Line, Transformed (PMID 24810058)
- 1-Methyl-4-phenylpyridinium results in increased detection of oxidative stress, in Neurons, Cell Line, Tumor (PMID 34427876, 34773593, 34783303)
- [1-Methyl-4-phenylpyridinium results in increased detection of oxidative stress] which results in increased abundance of Malondialdehyde, in Neurons, Cell Line, Tumor (PMID 34427876, 34773593, 35279586)
- [1-Methyl-4-phenylpyridinium results in increased detection of oxidative stress] which results in increased abundance of Reactive Oxygen Species, in Neurons, Cell Line, Tumor (PMID 34783303, 35481549)
- BACE1-AS affects the reaction [1-Methyl-4-phenylpyridinium results in increased detection of oxidative stress], in Neurons, Cell Line, Tumor (PMID 35481549)
- BACE1-AS affects the reaction [[1-Methyl-4-phenylpyridinium results in increased detection of oxidative stress] which results in increased abundance of Reactive Oxygen Species], in Neurons, Cell Line, Tumor (PMID 35481549)
- Berberine inhibits the reaction [[1-Methyl-4-phenylpyridinium results in increased detection of oxidative stress] which results in increased abundance of Malondialdehyde], in Neurons, Cell Line, Tumor (PMID 34427876)
- CDIP1 protein inhibits the reaction [MIR214 inhibits the reaction [[1-Methyl-4-phenylpyridinium results in increased detection of oxidative stress] which results in increased abundance of Reactive Oxygen Species]], in Neurons, Cell Line, Tumor (PMID 35481549)
- KDM7A-DT inhibits the reaction [1-Methyl-4-phenylpyridinium results in increased detection of oxidative stress], in Neurons, Cell Line, Tumor (PMID 34773593)
- KDM7A-DT inhibits the reaction [[1-Methyl-4-phenylpyridinium results in increased detection of oxidative stress] which results in increased abundance of Malondialdehyde], in Neurons, Cell Line, Tumor (PMID 34773593)
- KPNA4 protein inhibits the reaction [Berberine inhibits the reaction [[1-Methyl-4-phenylpyridinium results in increased detection of oxidative stress] which results in increased abundance of Malondialdehyde]], in Neurons, Cell Line, Tumor (PMID 34427876)
- KPNA4 protein inhibits the reaction [MIR671 mRNA inhibits the reaction [[1-Methyl-4-phenylpyridinium results in increased detection of oxidative stress] which results in increased abundance of Malondialdehyde]], in Neurons, Cell Line, Tumor (PMID 36515797)
- LINC00943 inhibits the reaction [Berberine inhibits the reaction [[1-Methyl-4-phenylpyridinium results in increased detection of oxidative stress] which results in increased abundance of Malondialdehyde]], in Neurons, Cell Line, Tumor (PMID 34427876)
- MIR134 affects the reaction [[1-Methyl-4-phenylpyridinium results in increased detection of oxidative stress] which results in increased abundance of Malondialdehyde], in Neurons, Cell Line, Tumor (PMID 34773593)
- MIR134 inhibits the reaction [KDM7A-DT inhibits the reaction [[1-Methyl-4-phenylpyridinium results in increased detection of oxidative stress] which results in increased abundance of Malondialdehyde]], in Neurons, Cell Line, Tumor (PMID 34773593)
- MIR142 affects the reaction [Berberine inhibits the reaction [[1-Methyl-4-phenylpyridinium results in increased detection of oxidative stress] which results in increased abundance of Malondialdehyde]], in Neurons, Cell Line, Tumor (PMID 34427876)
- MIR214 affects the reaction [BACE1-AS affects the reaction [1-Methyl-4-phenylpyridinium results in increased detection of oxidative stress]], in Neurons, Cell Line, Tumor (PMID 35481549)
- MIR214 affects the reaction [BACE1-AS affects the reaction [[1-Methyl-4-phenylpyridinium results in increased detection of oxidative stress] which results in increased abundance of Reactive Oxygen Species]], in Neurons, Cell Line, Tumor (PMID 35481549)
- MIR214 inhibits the reaction [[1-Methyl-4-phenylpyridinium results in increased detection of oxidative stress] which results in increased abundance of Reactive Oxygen Species], in Neurons, Cell Line, Tumor (PMID 35481549)
- MIR671 affects the reaction [UCA1 affects the reaction [[1-Methyl-4-phenylpyridinium results in increased detection of oxidative stress] which results in increased abundance of Malondialdehyde]], in Neurons, Cell Line, Tumor (PMID 36515797)
- MIR671 mRNA inhibits the reaction [[1-Methyl-4-phenylpyridinium results in increased detection of oxidative stress] which results in increased abundance of Malondialdehyde], in Neurons, Cell Line, Tumor (PMID 36515797)
- PIK3R3 protein affects the reaction [MIR134 affects the reaction [[1-Methyl-4-phenylpyridinium results in increased detection of oxidative stress] which results in increased abundance of Malondialdehyde]], in Neurons, Cell Line, Tumor (PMID 34773593)
- SNHG12 inhibits the reaction [[1-Methyl-4-phenylpyridinium results in increased detection of oxidative stress] which results in increased abundance of Reactive Oxygen Species], in Neurons, Cell Line, Tumor (PMID 34783303)
- SOS1-IT1 affects the reaction [[1-Methyl-4-phenylpyridinium results in increased detection of oxidative stress] which results in increased abundance of Malondialdehyde], in Neurons, Cell Line, Tumor (PMID 35279586)
- UCA1 affects the reaction [[1-Methyl-4-phenylpyridinium results in increased detection of oxidative stress] which results in increased abundance of Malondialdehyde], in Neurons, Cell Line, Tumor (PMID 36515797)
- 1-Methyl-4-phenylpyridinium results in decreased DNA biosynthetic process, in Neurons, Cell Line, Tumor (PMID 34427876)
- Berberine inhibits the reaction [1-Methyl-4-phenylpyridinium results in decreased DNA biosynthetic process], in Neurons, Cell Line, Tumor (PMID 34427876)
- KPNA4 protein inhibits the reaction [Berberine inhibits the reaction [1-Methyl-4-phenylpyridinium results in decreased DNA biosynthetic process]], in Neurons, Cell Line, Tumor (PMID 34427876)
- LINC00943 inhibits the reaction [Berberine inhibits the reaction [1-Methyl-4-phenylpyridinium results in decreased DNA biosynthetic process]], in Neurons, Cell Line, Tumor (PMID 34427876)
- MIR142 affects the reaction [Berberine inhibits the reaction [1-Methyl-4-phenylpyridinium results in decreased DNA biosynthetic process]], in Neurons, Cell Line, Tumor (PMID 34427876)
- 1-Methyl-4-phenylpyridinium results in increased DNA catabolic process, endonucleolytic, in Neurons, Cell Line, Tumor (PMID 34732784)
- 1-methylpropyl-2-imidazolyl disulfide inhibits the reaction [schisanhenol inhibits the reaction [1-Methyl-4-phenylpyridinium results in increased DNA catabolic process, endonucleolytic]], in Neurons, Cell Line, Tumor (PMID 34732784)
- geranylgeranylacetone inhibits the reaction [1-Methyl-4-phenylpyridinium results in increased DNA catabolic process, endonucleolytic], in Neurons, Cell Line, Tumor (PMID 34732784)
- schisanhenol inhibits the reaction [1-Methyl-4-phenylpyridinium results in increased DNA catabolic process, endonucleolytic], in Neurons, Cell Line, Tumor (PMID 34732784)
- 1-Methyl-4-phenylpyridinium results in decreased DNA-templated transcription, in Neurons, Cell Line, Tumor, Mitochondria (PMID 36858342)
- 1-Methyl-4-phenylpyridinium affects dopamine metabolic process, in Neurons, Cell Line, Tumor (PMID 29575151)
- [1-Methyl-4-phenylpyridinium affects dopamine metabolic process] which results in decreased abundance of Dopamine, in Neurons, Cell Line, Tumor (PMID 29575151)
- 1-Methyl-4-phenylpyridinium results in increased dopamine metabolic process, in Neural Stem Cells, Cell Line, Tumor (PMID 30463061)
- [1-Methyl-4-phenylpyridinium results in increased dopamine metabolic process] which results in decreased abundance of Dopamine, in Neural Stem Cells, Cell Line, Tumor (PMID 30463061)
- Curcumin inhibits the reaction [1-Methyl-4-phenylpyridinium results in increased dopamine metabolic process], in Neural Stem Cells, Cell Line, Tumor (PMID 30463061)
- Curcumin inhibits the reaction [[1-Methyl-4-phenylpyridinium results in increased dopamine metabolic process] which results in decreased abundance of Dopamine], in Neural Stem Cells, Cell Line, Tumor (PMID 30463061)
- NEAT1 mRNA affects the reaction [[1-Methyl-4-phenylpyridinium affects dopamine metabolic process] which results in decreased abundance of Dopamine], in Neurons, Cell Line, Tumor (PMID 29575151)
- 1-Methyl-4-phenylpyridinium affects establishment of mitochondrion localization, in Neuroepithelial Cells, Cell Line, Tumor (PMID 25693864)
- 1-Methyl-4-phenylpyridinium results in decreased fatty acid transport, in Caco-2 Cells (PMID 24767308)
- 1-Methyl-4-phenylpyridinium results in decreased gluconeogenesis, in Dopaminergic Neurons, Cell Line, Transformed (PMID 24810058)
- 1-Methyl-4-phenylpyridinium affects glutathione biosynthetic process, in Dopaminergic Neurons, Cell Line, Transformed (PMID 24810058)
- 1-Methyl-4-phenylpyridinium results in decreased glutathione biosynthetic process, in Neurons, Cell Line, Tumor (PMID 28851138)
- ATF4 protein affects the reaction [1-Methyl-4-phenylpyridinium affects glutathione biosynthetic process], in Dopaminergic Neurons, Cell Line, Transformed (PMID 24810058)
- CTH protein affects the reaction [1-Methyl-4-phenylpyridinium affects glutathione biosynthetic process], in Dopaminergic Neurons, Cell Line, Transformed (PMID 24810058)
- rhodioloside inhibits the reaction [1-Methyl-4-phenylpyridinium results in decreased glutathione biosynthetic process], in Neurons, Cell Line, Tumor (PMID 28851138)
- sirtinol inhibits the reaction [rhodioloside inhibits the reaction [1-Methyl-4-phenylpyridinium results in decreased glutathione biosynthetic process]], in Neurons, Cell Line, Tumor (PMID 28851138)
- 1-Methyl-4-phenylpyridinium results in increased glutathione metabolic process, in Neural Stem Cells, Cell Line, Tumor (PMID 30513525, 30965670)
- [1-Methyl-4-phenylpyridinium results in increased glutathione metabolic process] which results in decreased abundance of Glutathione, in Neural Stem Cells, Cell Line, Tumor (PMID 30513525)
- [1-Methyl-4-phenylpyridinium results in increased glutathione metabolic process] which results in increased abundance of Glutathione, in Neural Stem Cells, Cell Line, Tumor (PMID 30965670)
- Pioglitazone promotes the reaction [1-Methyl-4-phenylpyridinium results in increased glutathione metabolic process], in Neural Stem Cells, Cell Line, Tumor (PMID 30965670)
